One subsystem of Recon3D, a genome-scale metabolic model of Homo sapiens: 11 reactions and 4 genes.

reaction | equation | compartment | EC | gene rule | PMID
Pyridoxine 5-phosphate phosphatase | H2O + Pyridoxine 5'-phosphate → Phosphate + Pyridoxine | cytosol | 3.1.3.74 | PDXP | -
Pyridoxine oxidase | O2 + Pyridoxine → Hydrogen peroxide + Pyridoxal | cytosol | 1.1.3.12, 1.4.3.5 | PNPO | -
Pyridoxal kinase | ATP + Pyridoxal → ADP + H+ + Pyridoxal 5'-phosphate | cytosol | 2.7.1.35 | PDXK | -
Pyridoxal 5-phosphate phosphatase | H2O + Pyridoxal 5'-phosphate → Phosphate + Pyridoxal | cytosol | 3.1.3.74 | PDXP | -
Pyridoxal dehydrogenase | H2O + O2 + Pyridoxal → 4-Pyridoxate + Hydrogen peroxide | cytosol | 1.2.3.8 | AOX1 | -
Pyridoxine kinase | ATP + Pyridoxine → ADP + H+ + Pyridoxine 5'-phosphate | cytosol | 2.7.1.35 | PDXK | -
Pyridoxine 5'-phosphate oxidase | O2 + Pyridoxine 5'-phosphate → Hydrogen peroxide + Pyridoxal 5'-phosphate | cytosol | 1.4.3.5 | PNPO | -
Pyridoxamine kinase | ATP + Pyridoxamine → ADP + H+ + Pyridoxamine 5'-phosphate | cytosol | 2.7.1.35 | PDXK | -
Hypothetical enyme | H2O + Pyridoxamine 5'-phosphate → Phosphate + Pyridoxamine | cytosol | 3.1.3.74 | PDXP | -
Pyridoxamine:oxygen oxidoreductase (deaminating) | H2O + O2 + Pyridoxamine → Hydrogen peroxide + Ammonium + Pyridoxal | cytosol | 1.4.3.5 | PNPO | -
Pyridoxamine 5'-phosphate oxidase | H2O + O2 + Pyridoxamine 5'-phosphate → Hydrogen peroxide + Ammonium + Pyridoxal 5'-phosphate | cytosol | 1.4.3.5 | PNPO | -

Subsystem: Vitamin B6 metabolism